cxcr3.2 (ZFIN:ZDB-GENE-041114-186)
GO-CAM causal activity model. Organism: Danio rerio.

Annotated activities:
- cxcr3.2 acts causally upstream of or within macrophage chemotaxis [PMID 25573892]
- cxcr3.2 acts causally upstream of or within macrophage activation involved in immune response [PMID 25573892]
- cxcr3.2 acts causally upstream of or within leukocyte migration involved in immune response [PMID 20424185]
- cxcr3.2 acts causally upstream of or within chemokine-mediated signaling pathway [PMID 25573892]
- cxcr3.2 acts causally upstream of or within response to bacterium [PMID 20424185]